Organism: Escherichia coli (strain K12)

Member: Thymidylate synthase, gene thyA (b2827), UniProt P0A884, EC 2.1.1.45
  dUMP + (6R)-5,10-methylene-5,6,7,8-tetrahydrofolate = 7,8-dihydrofolate + dTMP [RHEA:12104] PMID:2223754, PMID:3286637, PMID:9826509
  Location: Cytoplasm
  Evidence for the pathway: by sequence model
Member: Thymidylate kinase, gene tmk (b1098), UniProt P0A720, EC 2.7.4.9
  dTMP + ATP = dTDP + ADP [RHEA:13517] PMID:8631667

Pathway: dTTP biosynthesis (pyrimidine metabolism) in Escherichia coli (strain K12).
